Pathway figure: Schematic diagrams of SOS1 activation
Paper: Allosteric KRas4B Can Modulate SOS1 Fast and Slow Ras Activation Cycles. Tsung-Jen Liao, et al. Biophys J. 2018 Aug 21;115(4):629-641. PMC6103739, F7
Automatic matches of the figure's words to Homo sapiens gene names (unchecked): EGFR, GRB2, GIP

Caption: Schematic diagrams of SOS1 activation. (A) The KRas4B activation cycles by SOS1 are shown. The dotted lines denote the rare activation cycle, SOS10D → SOS10T, in the absence of allosteric Ras. The thin solid lines represent the limited activation, SOS1D0 → SOS1DD → SOS1DT. The thick solid lines denote the accelerated activation cycle, SOS1T0 → SOS1TD → SOS1TT, with high level of Ras activation. (B) A schematic diagram illustrates SOS1 activity at the plasma membrane. SOS1 activates KRas4B, and active KRas4B leads to cell proliferation regulating through the MAPK pathway. To see this figure in color, go online.
